Candidate Homo sapiens genes, from OCR of the figure and alias matching: MATN4, COMP, ASIP, PRG4, THBS4, CFH, HAMP, NTS, OPN5, CNTFR, RAPSN, CP, CHRNE, CACNA2D2, TIMD4, FYB2, CACNA1D, CALB2

Caption: Networks of an unreported AA-specific/enhanced DEG (CHRNE). AMPK signaling and calcium signaling are shown as related pathways in the networks. CP, canonical pathway. A Blue star pointed CHRNE which is unreported regarding the heart. Details regarding the network in .
Paper: Integrative Analysis Revealing Human Heart-Specific Genes and Consolidating Heart-Related Phenotypes. Jinsoo Ahn, et al. Front Genet. 2020;11:777. PMC7438927, F8
Pathway figure: Networks of an unreported AA-specific/enhanced DEG (CHRNE)
